Curated chemical-gene interactions, Comparative Toxicogenomics Database
Organism: Homo sapiens

The compound results in increased expression of mRNA:
- ADA, ADGRE1, AIF1, ALAS1, ALOX5AP, AP1S2, ARHGAP4, ARHGAP45, ATP6V0A1, AXIN1, AZU1, BAK1, BCL2A1, BPI, BTG2, CADM1, CAMK1, CAMTA2, CAPG, CASP9, CCL4, CCL5, CCND1, CCR1, CD300A, CD300C, CD38, CD53, CEBPB, CEBPD, CLTB, CORO1A, CREB3, CREG1, CST3, CTSD, CXCR5, CYBA, CYBB, DAPK2, DHRS3, DOK2, DPH1, EDN1, EDN2, EEF1A1, EGR3, FAM89B, FBP1, FCER1G, FGR, FLOT1, FOSB, FOXO4, FUCA1, FUT4, GALT, GCA, GGT1, GLRX, GRN, GSN, GSTM1, GSTO1, H2AC18, HCK, HK3, HLA-C, HLA-E, HLA-G, HLA-J, HPD, ICAM3, IER3, IFI16, IFI35, IFIT3, IL10RB, IL1B, ILK, IRF1, IRF7, IRF9, ITGAM, ITGB2, ITGB7, KAT5, LASP1, LCK, LCP2, LGALS1, LGALS9, LILRA3, LSP1, LST1, LY6E, LYN, MT1A, MYD88, NCF1, NFE2, NHERF1, NIPSNAP1, NKG7, NPC2, OAS2, OASL, OGG1, P2RY14, PAK1, PGD, PIK3CD, PIM1, PKN1, PLAAT4, PLEK, PLSCR1, POLD4, POR, PRKCB, PRKCD, PRMT2, PSMB9, PSME2, PTK2B, RAB31, RAB5C, RPS2, S100A4, S100A8, S100A9, SAT1, SELL, SERPINB1, SIPA1, SLA, SLC16A3, SLC2A5, SLC36A1, SMOX, SMPD1, SPP1, SPRY2, STAT1, TAF10, TAP1, TAP2, TCIRG1, TGM5, THEMIS2 (PMID 15498508)
- TIMP1, TMC6, TNF, TNFAIP2, TNFRSF14, TNFSF10, TNFSF14, TOR1B, TUBB2B, TYROBP, UBA7, VASP, WARS1, ZCCHC24 (PMID 15498508)
- ARHGAP8, ASB2, CD74, CD79A, CDKN1A, CIITA, CTSA, GRINA, HLA-DMA, HLA-DMB, HLA-DPA1, HLA-DQB1, HLA-DRA, HLA-DRB5, IRAK2, ITGA3, LZTFL1, MAP4K1, MAPKAPK2, MDK, MFGE8, NCOR2, P2RX5, PLAAT2, PLXNA1, PPP1R15A, PRKACA, PRTN3, RELB, SH2B2, SLC2A4RG, SRI, TFEB, TNFRSF17, VAV1, XBP1 (PMID 17229644)
- CEACAM6, CEBPE (PMID 27737899)
- PIK3CG, THBD (PMID 15020266)
- BCL2A1A (PMID 11201846)
- IGFBP3 (PMID 10766424)
- OCLN (PMID 16982755)
- RARB (PMID 16289102)
- VEGFA (PMID 17170094)

The compound affects the expression of mRNA:
- ACAN, ADNP2, ADORA3, AGPS, ALDH1B1, APBB3, AQP7, ARF6, ATP13A3, ATP1A3, ATP2B1, ATP6V1A, ATPAF2, ATXN7L3B, AZIN1, BCAT1, BCL2, BHLHE40, BLTP1, BPTF, BRCA2, BRD3, BST2, BTF3, CBX3, CCDC22, CCNG1, CD22, CD44, CD69, CDK10, CDK8, CELF1, COL11A2, CREB1, CSRP1, DAGLA, DDX18, DDX51, DMBT1, ECI1, EIF2A, EIF2S3, EXOC3, FAT1, FCGR1A, FCGR2B, FES, FYB1, GATC, GFPT1, GLOD4, GLUD2, GNAQ, GPX1, GRINA, GSK3B, H1-3, H4C3, HIRA, HLX, HMGCS1, HPGD, HSP90AB1, ICE1, IGFBP2, IGHG1, IKZF1, IPO5, ISG15, ISG20, ITGA4, ITPR2, JAK1, KCNAB2, KDM5B, KMT2B, LILRA2, LMNB1, LRBA, LTB4R, MACF1, MAPK14, MDN1, MED21, MFAP3, MSI1, MT3, MTG1, MX2, MYB, NCK1, NPIPB3, NUDT21, NUTF2, OAS1, PAK2, PALM2AKAP2, PANK3, PAPOLA, PCDH1, PCMT1, PCNA, PDHX, PIK3CB, PITPNB, PPP2R1B, PRDM2, PRKDC, PRNP, PRPF40A, PRPS1, PTPN3, PTPRN, RAB1A, RAB35, RAB5A, RAB6A, RAD50, RBBP4, RELA, RFC5, RHOQ, RNF115, RNMT, RPS6KB1, RRM2, RTEL1, RUNX1, SCAMP1, SCD, SEPTIN11, SERBP1, SERPINB8, SLC16A1, SLC16A7, SLC26A2, SLC4A7, SMARCC1, SMC5, SON, SPRR2D, SRI, SRSF10, SRSF3, SSR1, STX16, SURF1, SYMPK, TAGLN (PMID 15498508)
- TFDP1, TGOLN2, TIMM17A, TMBIM6, TMPO, TMSB4Y, TOP2A, TOP2B, TRIB1, TRIM25, TRIO, TUBA4A, TULP3, TWF2, UGCG, UROS, USP9X, VEZF1, VRK2, WEE1, WT1-AS, YKT6, YWHAZ, ZNF148 (PMID 15498508)

The compound results in decreased expression of mRNA:
- ACVRL1, AHNAK, AK4, AKAP9, ALMS1, AMD1, ANKRD17, ANXA2, APC, ARL4C, ATP6V0A2, ATRX, BCL11A, BCL7A, BCLAF1, BLMH, BRCA1, BRCA2, CAPRIN1, CCDC93, CCNF, CDC25A, CDC6, CEBPG, CEP135, CGB3, CHKA, CLCNKA, CTIF, CTNNAL1, CUL1, DAAM1, DDX21, DST, DVL1, DYNC1LI2, EDRF1, EEF1E1, EIF3A, EIF4A2, EIF4B, EPX, ERCC8, EVX1, FBN2, FGFR1, FKBP5, FYN, GADD45A, GALK2, GATA2, GATAD1, GNG4, GOLGA8A, HIPK1, HNRNPA3P1, HSP90B1, IGKV1OR2-118, ILF3, ITPR3, KIF2A, KLF10, KLF9, LAMC1, LPIN1, LSM14A, MACIR, MAT2A, SAXO6, MORC2, MSH6, MTA1, MTMR6, MYC, N4BP2L2, NAP1L1, NCBP2, NCOA6, NEMP1, NFE2L2, NFYB, NPIPA1, NR2F2, ODC1, OGA, OGT, ORC2, PHYHIP, PIKFYVE, PKP4, PLK4, PNN, PPAT, PPFIA1, PPP1CB, PRKACB, PRKCI, PRKDC, PRRC2C, PTPRF, PUM1, RAB3GAP1, RAB4A, RABGGTB, RCC1, REV3L, RGS16, RHBDD3, RIF1, RMND5A, RPS6KA3, RUNX2, SACS, SAP30, SCCPDH, SEC16A, SEC31A, SEPTIN11, SERINC5, SERPINB10, SERPINB2, SFPQ, SKP2, SLC1A6, SMAD2, SMAD4, SMC4, SNRNP200, SOD3, SPINK2, SRSF10, SS18, STAT5B, STX1A, SZRD1, TAF15, TBC1D5, TBKBP1, TDRD3, TFDP2, TGIF1, TM9SF4, TNPO1, TOP1, TPR, TRIM33, TROAP, TRRAP, TSPYL4, TTC3 (PMID 15498508)
- TYRO3, USP13, UTP20, VDAC1P3, VIM, WNK1, XPOT, ZBTB16, ZNF148, ZNF263, ZNF267 (PMID 15498508)
- CD44, DUSP10, IL6, PTPRC, RASSF6, RHOU, S100A4, SH2D1A, TRAF5, VAV3 (PMID 17229644)
- BCL2 (PMID 11201846)
- F3 (PMID 15020266)
- ITGB2 (PMID 27737899)

The compound results in increased activity of protein:
- FAS, TNF, TNFSF10 (PMID 15703382)
- ESR1, NR1H4 (PMID 25257666)
- TGM2 (PMID 2884032)

The compound results in increased expression of protein:
- CD38 (PMID 21393419)
- IGFBP3 (PMID 10766424)
- ITGAM (PMID 11201846)

The compound results in increased secretion of protein:
- TGFB2 (PMID 17611697)
- VEGFA (PMID 17170094)

The compound affects the expression of protein:
- ITGAM (PMID 21393419)

The compound results in increased phosphorylation of protein:
- SMAD2 (PMID 17611697)

Interactions in context:
- Triiodothyronine promotes the reaction [the compound results in decreased expression of BCL2 mRNA] (PMID 11201846)
- Triiodothyronine promotes the reaction [the compound results in increased expression of BCL2A1A mRNA] (PMID 11201846)
- [the compound co-treated with BDNF] results in increased expression of NTRK2 (PMID 19182380)
- the compound promotes the reaction [Tetradecanoylphorbol Acetate results in increased expression of CD36 mRNA] (PMID 16484594)
- CSF3 protein promotes the reaction [the compound results in increased expression of CEACAM6 mRNA] (PMID 27737899)
- the compound inhibits the reaction [CSF3 protein results in decreased expression of CEACAM6 mRNA] (PMID 27737899)
- the compound promotes the reaction [CSF3 protein results in increased expression of CEACAM6 mRNA] (PMID 27737899)
- [the compound co-treated with CSF3 protein] results in increased expression of CEACAM8 mRNA (PMID 27737899)
- CSF3 protein promotes the reaction [the compound results in increased expression of CEBPE mRNA] (PMID 27737899)
- the compound inhibits the reaction [CSF3 protein results in decreased expression of CEBPE mRNA] (PMID 27737899)
- the compound promotes the reaction [CSF3 protein results in increased expression of CEBPE mRNA] (PMID 27737899)
- CSF3 protein inhibits the reaction [the compound results in decreased expression of ITGB2 mRNA] (PMID 27737899)
- CSF3 protein inhibits the reaction [the compound results in increased expression of ITGAM mRNA] (PMID 27737899)
- CSF3 protein promotes the reaction [the compound results in increased expression of RARB mRNA] (PMID 27737899)
- the compound inhibits the reaction [CSF3 protein results in increased expression of ITGB2 mRNA] (PMID 27737899)
- the compound promotes the reaction [CSF3 protein results in increased expression of RARB mRNA] (PMID 27737899)
- the compound results in increased uptake of and affects the localization of CXCR4 protein (PMID 20141446)
- the compound inhibits the reaction [Calcitriol results in increased expression of CYP24A1 mRNA] (PMID 16289102)
- 2-(2-amino-3-methoxyphenyl)-4H-1-benzopyran-4-one inhibits the reaction [the compound results in decreased expression of F3 mRNA] (PMID 15020266)
- 2-(4-morpholinyl)-8-phenyl-4H-1-benzopyran-4-one inhibits the reaction [the compound results in decreased expression of F3 mRNA] (PMID 15020266)
- the compound inhibits the reaction [IL1B results in increased expression of IL6 mRNA] (PMID 9873234)
- the compound inhibits the reaction [IL1B results in increased expression of IL6 protein] (PMID 9873234)
- Triiodothyronine promotes the reaction [the compound results in increased expression of ITGAM protein] (PMID 11201846)
- the compound inhibits the reaction [KLF5 protein binds to PDGFA promoter] (PMID 16224062)
- the compound inhibits the reaction [KLF5 protein binds to [RARA protein binds to RXRA protein]] (PMID 16224062)
- the compound inhibits the reaction [[KLF5 protein binds to [RARA protein binds to RXRA protein]] which binds to PDGFA promoter] (PMID 16224062)
- the compound inhibits the reaction [KLF5 results in increased expression of PDGFA mRNA] (PMID 16224062)
- the compound inhibits the reaction [[RARA co-treated with RXRA] promotes the reaction [KLF5 results in increased expression of PDGFA mRNA]] (PMID 16224062)
- [the compound co-treated with 2-(2-amino-3-methoxyphenyl)-4H-1-benzopyran-4-one] results in decreased phosphorylation of and results in decreased activity of MAPK1 protein (PMID 15020266)
- the compound promotes the reaction [2-(4-morpholinyl)-8-phenyl-4H-1-benzopyran-4-one results in decreased phosphorylation of and results in decreased activity of MAPK1 protein] (PMID 15020266)
- [the compound co-treated with 2-(2-amino-3-methoxyphenyl)-4H-1-benzopyran-4-one] results in decreased phosphorylation of and results in decreased activity of MAPK3 protein (PMID 15020266)
- the compound promotes the reaction [2-(4-morpholinyl)-8-phenyl-4H-1-benzopyran-4-one results in decreased phosphorylation of and results in decreased activity of MAPK3 protein] (PMID 15020266)
- the compound inhibits the reaction [Tetradecanoylphorbol Acetate results in increased expression of MSR1 mRNA] (PMID 16484594)
- the compound inhibits the reaction [Chenodeoxycholic Acid results in increased activity of NR1H4 protein] (PMID 25257666)
- the compound inhibits the reaction [RARA protein binds to PDGFA promoter] (PMID 16224062)
- the compound inhibits the reaction [RXRA protein binds to PDGFA promoter] (PMID 16224062)
- 2-(4-morpholinyl)-8-phenyl-4H-1-benzopyran-4-one inhibits the reaction [the compound results in increased expression of and results in increased activity of PIK3CG protein] (PMID 15020266)
- 2-(4-morpholinyl)-8-phenyl-4H-1-benzopyran-4-one inhibits the reaction [the compound results in increased expression of PIK3CG mRNA] (PMID 15020266)
- the compound results in increased expression of and results in increased activity of PIK3CG protein (PMID 15020266)
- RARA results in decreased susceptibility to the compound (PMID 17611697)
- TGFB2 results in increased susceptibility to the compound (PMID 17611697)
- 2-(2-amino-3-methoxyphenyl)-4H-1-benzopyran-4-one inhibits the reaction [the compound results in increased expression of THBD mRNA] (PMID 15020266)
- 2-(4-morpholinyl)-8-phenyl-4H-1-benzopyran-4-one inhibits the reaction [the compound results in increased expression of THBD mRNA] (PMID 15020266)

Effects on cell and tissue processes:
- the compound results in increased apoptotic process, in HL-60 Cells (PMID 11201846)
- Triiodothyronine promotes the reaction [the compound results in increased apoptotic process], in HL-60 Cells (PMID 11201846)
- the compound results in decreased cell cycle, in HL-60 Cells (PMID 11201846)
- Triiodothyronine promotes the reaction [the compound results in decreased cell cycle], in HL-60 Cells (PMID 11201846)
- [the compound results in increased uptake of and affects the localization of CXCR4 protein] which results in decreased leukocyte chemotaxis, in Jurkat Cells (PMID 20141446)
- the compound promotes the reaction [FAS protein results in increased positive regulation of apoptotic process], in HeLa Cells (PMID 15703382)
- the compound promotes the reaction [TNF protein results in increased positive regulation of apoptotic process], in HeLa Cells (PMID 15703382)
- the compound promotes the reaction [TNFSF10 protein results in increased positive regulation of apoptotic process], in HeLa Cells (PMID 15703382)
- the compound inhibits the reaction [CSF3 protein results in increased positive regulation of cell population proliferation], in Bone Marrow, Granulocyte Precursor Cells, Tumor Cells, Cultured (PMID 27737899)
- the compound inhibits the reaction [CSF3 protein results in increased positive regulation of cell population proliferation], in Blood, Granulocyte Precursor Cells, Tumor Cells, Cultured (PMID 27737899)
- the compound results in decreased positive regulation of cell population proliferation, in Bone Marrow, Granulocyte Precursor Cells, Tumor Cells, Cultured (PMID 27737899)
- CSF3 protein promotes the reaction [the compound results in increased positive regulation of granulocyte differentiation], in Fetal Blood, Hematopoietic Stem Cells, Cells, Cultured (PMID 27737899)
- CSF3 protein promotes the reaction [the compound results in increased positive regulation of granulocyte differentiation], in Bone Marrow, Granulocyte Precursor Cells, Tumor Cells, Cultured (PMID 27737899)
- the compound results in increased positive regulation of granulocyte differentiation, in HL-60 Cells (PMID 2884032)
- the compound results in increased positive regulation of granulocyte differentiation, in Fetal Blood, Hematopoietic Stem Cells, Cells, Cultured (PMID 27737899)
- CSF3 protein promotes the reaction [the compound results in increased positive regulation of neutrophil mediated killing of bacterium], in Fetal Blood, Hematopoietic Stem Cells, Cells, Cultured (PMID 27737899)
- CSF3 protein promotes the reaction [the compound results in increased positive regulation of neutrophil mediated killing of bacterium], in Blood, Leukocytes, Mononuclear, Cells, Cultured (PMID 27737899)
- ITGB2 protein inhibits the reaction [the compound results in increased positive regulation of neutrophil mediated killing of bacterium], in Blood, Leukocytes, Mononuclear, Cells, Cultured (PMID 27737899)
- the compound results in increased positive regulation of neutrophil mediated killing of bacterium, in Fetal Blood, Hematopoietic Stem Cells, Cells, Cultured (PMID 27737899)
- the compound results in increased positive regulation of neutrophil mediated killing of bacterium, in Blood, Leukocytes, Mononuclear, Cells, Cultured (PMID 27737899)
- the compound results in increased positive regulation of neutrophil mediated killing of bacterium, in Bone Marrow, Granulocyte Precursor Cells, Tumor Cells, Cultured (PMID 27737899)
- CSF3 protein promotes the reaction [the compound promotes the reaction [N-Formylmethionine Leucyl-Phenylalanine results in increased positive regulation of reactive oxygen species biosynthetic process]], in Fetal Blood, Hematopoietic Stem Cells, Cells, Cultured (PMID 27737899)
- CSF3 protein promotes the reaction [the compound promotes the reaction [N-Formylmethionine Leucyl-Phenylalanine results in increased positive regulation of reactive oxygen species biosynthetic process]], in Bone Marrow, Granulocyte Precursor Cells, Tumor Cells, Cultured (PMID 27737899)
- CSF3 protein promotes the reaction [the compound promotes the reaction [Tetradecanoylphorbol Acetate results in increased positive regulation of reactive oxygen species biosynthetic process]], in Fetal Blood, Hematopoietic Stem Cells, Cells, Cultured (PMID 27737899)
- [the compound co-treated with CSF3 protein] promotes the reaction [Tetradecanoylphorbol Acetate results in increased positive regulation of reactive oxygen species biosynthetic process], in Bone Marrow, Granulocyte Precursor Cells, Tumor Cells, Cultured (PMID 27737899)
- the compound promotes the reaction [CSF3 protein promotes the reaction [Tetradecanoylphorbol Acetate results in increased positive regulation of reactive oxygen species biosynthetic process]], in Fetal Blood, Hematopoietic Stem Cells, Cells, Cultured (PMID 27737899)
- the compound promotes the reaction [CSF3 protein promotes the reaction [Tetradecanoylphorbol Acetate results in increased positive regulation of reactive oxygen species biosynthetic process]], in Bone Marrow, Granulocyte Precursor Cells, Tumor Cells, Cultured (PMID 27737899)
- the compound promotes the reaction [N-Formylmethionine Leucyl-Phenylalanine results in increased positive regulation of reactive oxygen species biosynthetic process], in Fetal Blood, Hematopoietic Stem Cells, Cells, Cultured (PMID 27737899)
- the compound promotes the reaction [N-Formylmethionine Leucyl-Phenylalanine results in increased positive regulation of reactive oxygen species biosynthetic process], in Blood, Leukocytes, Mononuclear, Cells, Cultured (PMID 27737899)
- the compound promotes the reaction [N-Formylmethionine Leucyl-Phenylalanine results in increased positive regulation of reactive oxygen species biosynthetic process], in Bone Marrow, Granulocyte Precursor Cells, Tumor Cells, Cultured (PMID 27737899)
- the compound promotes the reaction [Tetradecanoylphorbol Acetate results in increased positive regulation of reactive oxygen species biosynthetic process], in Fetal Blood, Hematopoietic Stem Cells, Cells, Cultured (PMID 27737899)

Compound: tamibarotene (MeSH C061133)
